MNXR174936: oligopeptide-transporting ATPase

Reaction: H(+) (MNXM1) [side 1] + ADP (MNXM40333) [side 1] + Ulongamide F (MNXM741032) [side 1] + phosphate (MNXM9) [side 1] = ATP (MNXM3) [side 1] + Ulongamide F (MNXM741032) [side 2] + H2O (WATER) [side 1]
Mass and charge balanced. Transport between compartments.
Compounds:
- H(+) (MNXM1; mnx:PROTON), H, charge 1, SMILES [H+]
- ADP (MNXM40333; chebi:456216), C10H12N5O10P2, charge -3, SMILES NC1=NC=NC2=C1N=CN2[C@@H]1O[C@H](COP(=O)([O-])OP(=O)([O-])[O-])[C@@H](O)[C@H]1O
- Ulongamide F (MNXM741032; chebi:202140), C30H49N5O6S, charge 0, SMILES CCC[C@H]1NC(=O)C2=CSC(=N2)[C@H](C)NC(=O)[C@H](C(C)C)N(C)C(=O)[C@H](C(C)C)NC(=O)[C@H]([C@@H](C)CC)OC(=O)[C@H]1C
- phosphate (MNXM9; chebi:43474), HO4P, charge -2, SMILES [H]OP(=O)([O-])[O-]
- ATP (MNXM3; chebi:30616), C10H12N5O13P3, charge -4, SMILES NC1=NC=NC2=C1N=CN2[C@@H]1O[C@H](COP(=O)([O-])OP(=O)([O-])OP(=O)([O-])[O-])[C@@H](O)[C@H]1O
- H2O (WATER; mnx:WATER), H2O, charge 0, SMILES [H]O[H]
EC numbers: 3.6.3.23 (Transferred entry: 7.4.2.6)

The same reaction in each source database:
- ModelSEED rxn18623 (oligopeptide-transporting ATPase; 3.6.3.23-RXN.ce.metaexp.CPD-10404_CPD-10404; ATP phosphohydrolase (oligopeptide-importing); oligopeptide permease): H2O [inside] + ATP [inside] + ulongamide F [outside] = ADP [inside] + Phosphate [inside] + H+ [inside] + ulongamide F [inside]
